A drug

## Properties
- Formula: C4H6O6. C6H7NO
- Exact mass: 259.0692
- Mol weight: 259.21

## Efficacy
- Antihyperlipidemic, Vasodilator

Name of this drug: Nicotinyl alcohol tartrate (JAN)
KEGG drug D01789

## Cross-references
- CAS: 6164-87-0
- PubChem: 7848851
- LigandBox: D01789
- NIKKAJI: J220.295F
